SynGO synapse annotation of Grin2d
Organism: Rattus norvegicus
Type: Gene Ontology causal activity model
Rationale: GRIN2D is a well known component of NMDARs. Via PPDA sensitivity NR2D-containing NMDARs are shown to act as extrasynaptic spillover receptors, that move into the PSD upon induction of LTP. - PPDA is proposed as a specific inhibitor of NR2D-containing NMDARs. Experimental description: "Transverse hippocampal slices (350 μm) were prepared from the brains of male Wistar rats ..."
Gene products: Grin2d

Annotated activities:
1. transmitter-gated monoatomic ion channel activity involved in regulation of postsynaptic membrane potential, enabled by Grin2d [PMID 18987204]
   occurs in: glutamatergic synapse (part of hippocampal formation) [PMID 18987204]